Reaction: (9Z,12Z,15Z,18Z)-tetracosatetraenoyl-CoA (MNXM1104014) + malonyl-CoA (MNXM1106093) + H(+) (MNXM1) = CO2 (MNXM13) + 3-oxo-(11Z,14Z,17Z,20Z)-hexacosatetraenoyl-CoA (MNXM146085) + CoA (MNXM727276)
Mass and charge balanced.

The same reaction in each source database:
- MetaCyc: malonyl-CoA + (9Z,12Z,15Z,18Z)-tetracosatetraenoyl-CoA + H+ => (11Z,14Z,17Z,20Z)-3-oxohexacosatetraenoyl-CoA + CO2 + coenzyme A
- Rhea: (9Z,12Z,15Z,18Z)-tetracosatetraenoyl-CoA + malonyl-CoA + H(+) = 3-oxo-(11Z,14Z,17Z,20Z)-hexacosatetraenoyl-CoA + CO2 + CoA

Names: very-long-chain 3-oxoacyl-CoA synthase
EC numbers: 2.3.1.199 (very-long-chain 3-oxoacyl-CoA synthase)
Source identifiers: MetaCyc RXN-20385, Rhea 39291
MetaNetX MNXR167601
